Candidate Homo sapiens genes, from OCR of the figure and alias matching: CXCL9, CXCL10, IGF1, HGF

Caption: Mechanisms of stem cell-based therapies for alopecia areata. a Inhibit inflammation and oxidative stress. Stem cells can not only inhibit the infiltration of inflammatory cells and the secretion of pro-inflammatory cytokines, but also reduce the production of ROS by enhancing the activity of antioxidant enzymes and secreting antioxidant proteins. b Regulate immune responses. Stem cells have potent immunomodulatory effects on both innate and adaptive immune cells; they can regulate the proliferation and function of immune cells through cell-to-cell contact and paracrine activity. c Regulate the hair follicle cycle. Stem cells can activate the Wnt/β-catenin signaling pathway and promote the proliferation of HFSCs by secreting a variety of bioactive molecules, promoting the transition from telogen to anagen phase and the regeneration of hair follicles. d Promote angiogenesis. Stem cells can promote scalp angiogenesis by secreting various growth factors, which increase the blood supply to the hair follicle, thus promoting hair regeneration. (Created in https://BioRender.com). ROS reactive oxygen species, PGE2 prostaglandin E2, VEGF vascular endothelial growth factor, IGF-1 insulin-like growth factor-1, HFSCs hair follicle stem cells, FGF fibroblast growth factor, HGF hepatocyte growth factor, PDGF platelet-derived growth factor
Paper: Stem cell-based therapies for alopecia areata: a narrative review. Aiping Fan, et al. Stem Cell Res Ther. 2026;17(NA). PMC12983639, F2
Pathway figure: Stem cell-based therapies for alopecia areata
